Isoetharine Predicted Metabolism Pathway (SMP0174588)

Organism: Homo sapiens
Category: Metabolic

Proteins:
Cytochrome P450 3A4 (CYP3A4, P08684)

Compounds and other labels in the diagram:
Isoetharine; Liver

Description:
Metabolites of Isoetharine are predicted with biotransformer.

References:
PMID 35536252, PMID 11181494, PMID 3460094, PMID 3267210